Caption: Schematic representation of the chemical crosstalk between NO and H2S. From the NO• and HS• the intermediates HSNO and HNO (nitroxyl) are formed, directly influencing in the protein functions by two distinct pathways: (i) induction of disulfide bonds and (ii) conversion of thiolated groups in cysteine residues to N-hydroxysulfenamide (RSNHOH).
Paper: H2S- and NO-releasing gasotransmitter platform: A crosstalk signaling pathway in the treatment of acute kidney injury. Joana Claudio Pieretti, et al. Pharmacol Res. 2020 Nov;161:105121-105121. PMC7426260, F5
Pathway figure: Chemical crosstalk between NO and H2S
